Pathway figure: Transcriptome Profiling of Wild-Type and pga-Knockout Mutant Strains Reveal the Role of Exopolysaccharide in Aggregatibacter actinomycetemcomitans
Paper: Transcriptome Profiling of Wild-Type and pga-Knockout Mutant Strains Reveal the Role of Exopolysaccharide in Aggregatibacter actinomycetemcomitans . Mayilvahanan Shanmugam, et al. PLoS One. 2015;10(7):e0134285. PMC4519337, Fig 3
Candidate Homo sapiens genes, from OCR of the figure and alias matching: MPL, MPI, NAGK, NAGA, HLA-DRB1

Caption: A schematic presentation of metabolic pathways affected in A. actinomycetemcomitans (IDH781 and EA1002) strains. Red arrows indicate up-regulated genes in EA1002 while dashed black arrows indicate no change in expression. Green crosses on dashed black arrows refer to down-regulated genes whereas the blue arrows indicate intermediates feeding into a pathway.
